Ortholog: 20S proteasome subunit alpha 2
KEGG ortholog K02726
Symbol: PSMA2
EC: 3.4.25.1

Pathways
  Proteasome (map03050)
  Alzheimer disease (map05010)
  Parkinson disease (map05012)
  Amyotrophic lateral sclerosis (map05014)
  Huntington disease (map05016)
  Spinocerebellar ataxia (map05017)
  Prion disease (map05020)
  Pathways of neurodegeneration - multiple diseases (map05022)

Functional classification
  KEGG Orthology (KO) > Brite Hierarchies > Protein families: metabolism > Peptidases and inhibitors
  KEGG Orthology (KO) > Brite Hierarchies > Protein families: genetic information processing > Proteasome
  Enzymes > 3. Hydrolases > 3.4  Acting on peptide bonds (peptidases) > 3.4.25  Threonine endopeptidases > 3.4.25.1  proteasome endopeptidase complex
  Peptidases and inhibitors > Threonine peptidases > Family T1: proteasome family
  Proteasome > Eukaryotic proteasome > Core particles (20S proteasome) > alpha type subunits

Genes in model organisms
  Homo sapiens (human): PSMA2
  Mus musculus (house mouse): Psma2
  Drosophila melanogaster (fruit fly): Prosalpha2
  Caenorhabditis elegans (nematode): pas-2
  Saccharomyces cerevisiae (budding yeast): PRE8
  Arabidopsis thaliana (thale cress): PAB1, AT1G79210
  Rattus norvegicus (rat): Psma2
  Danio rerio (zebrafish): psma2b, psma2a
  Schizosaccharomyces pombe (fission yeast): pre8
  Oryza sativa japonica (Japanese rice): 4330075, OsJ_11088

Cross-references
  COG: COG0638

References
  Hirano Y et al. Large- and small-scale purification of mammalian 26S proteasomes. Methods Enzymol 399:227-40 (2005) doi:10.1016/S0076-6879(05)99015-0
  Huber EM et al. Immuno- and constitutive proteasome crystal structures reveal differences in substrate and inhibitor specificity. Cell 148:727-38 (2012) doi:10.1016/j.cell.2011.12.030
